VHL (von Hippel-Lindau tumor suppressor)
Signalling relations curated in SPIKE. Organism: Homo sapiens.

- Member of: VHL-ELONGIN-B-C (complex)
- Downstream: VHL inhibits (-) HIF1A by physical interaction [Berra 2006, PMID 16391536]
- Interacts with: PIN1 (Y2H) [PMID 17145710, 17353931]; PTGES3 (Y2H) [PMID 17145710]; COTL1 (Y2H) [PMID 17145710]; STMN1 (Y2H) [PMID 17145710]; CNTF (Y2H) [PMID 17145710, 17353931]; CSTF3 (Y2H) [PMID 17145710, 17353931]; MALT1 (Y2H) [PMID 17145710]; RBX1 (Y2H) [PMID 17145710, 17353931]; CALM1 (Y2H) [PMID 17145710]; MTPN (Y2H) [PMID 17145710]; RHOC (Y2H) [PMID 17145710, 17353931]; PAPSS2 (Y2H) [PMID 17145710, 17353931]; PEBP1 (Y2H) [PMID 17145710]; TAGLN2 (Y2H) [PMID 17145710, 17353931]; ZNF512B (Y2H) [PMID 15231748]; ATP5PB (Y2H) [PMID 17145710]; SSR1 (Y2H) [PMID 17145710]; RASGRP1 (Y2H) [PMID 17145710, 17353931]; CDK2 (Y2H) [PMID 17145710, 17353931]; VAMP3 (Y2H) [PMID 17145710]; PPIB (Y2H) [PMID 17145710, 17353931]; DDT (Y2H) [PMID 17145710]; HIF1A (Y2H) [PMID 16511565, 17145710]; VARS1 (Y2H) [PMID 17145710]; CCDC82 (Y2H) [PMID 17145710, 17353931]
- Interacts with: PKD1L3 (IP) [PMID 17353931]; COX5A (Y2H) [PMID 17145710]; CAB39 (Y2H) [PMID 17145710, 17353931]; PSMB3 (Y2H) [PMID 17145710, 17353931]; RAB5C (Y2H) [PMID 17145710]; SAR1A (Y2H) [PMID 17145710]; PFN2 (Y2H) [PMID 17145710]; HINT1 (Y2H) [PMID 17145710]; OTUD7A (Y2H) [PMID 17145710]; IMPDH2 (Y2H) [PMID 17145710, 17353931]; ARF6 (Y2H) [PMID 17145710]; SSB (Y2H) [PMID 17145710]; PLS3 (Y2H) [PMID 17145710]; RPL18A (Y2H) [PMID 17145710]; CDKN2A (Y2H) [PMID 17145710]; CCDC59 (Y2H) [PMID 17145710, 17353931]; MOB4 (Y2H) [PMID 17145710, 17353931]; EPAS1 [PMID 10353251, 17967880]; MCTS1 (Y2H) [PMID 17145710]; JADE1 (IP) [PMID 16713569]; RAB11A (Y2H) [PMID 17145710]; FN1 (IP) [PMID 18323857]; RPL29 (Y2H) [PMID 17145710]; MCM7 (Y2H) [PMID 17145710]; UBE2V1 (Y2H) [PMID 17145710]
- Interacts with: NUDT21 (Y2H) [PMID 17145710]; ATXN2 (Y2H) [PMID 17145710, 17353931]; SNX3 (Y2H) [PMID 17145710]; SRP14 (Y2H) [PMID 17145710]; SNRPA1 (Y2H) [PMID 17145710]; ACP1 (Y2H) [PMID 17145710]; PTMA (Y2H) [PMID 17145710]; SF3A1 (Y2H) [PMID 17145710]; MIF (Y2H) [PMID 17145710]; PSMA2 (Y2H) [PMID 17145710]; PSMA6 (Y2H) [PMID 17145710]; RANBP1 (Y2H) [PMID 17145710]; PDCD5 (Y2H) [PMID 17145710]; LYZ (Y2H) [PMID 17145710]; APRT (Y2H) [PMID 17145710, 17353931]; PCMT1 (Y2H) [PMID 17145710, 17353931]; TXN (Y2H) [PMID 17145710, 17353931]; TPT1 (Y2H) [PMID 17145710, 17353931]; HAS1 (Y2H) [PMID 17145710, 17353931]; RPL37A (Y2H) [PMID 17145710]; IARS1 (IP) [PMID 17353931]; SUPT16H (Y2H) [PMID 17145710]; RAB35 (Y2H) [PMID 17145710]; UBE2M (Y2H) [PMID 17145710]; UFC1 (Y2H) [PMID 17145710]
- Interacts with: GLRX5 (Y2H) [PMID 17145710]; CCNA1 (Y2H) [PMID 17145710]; GDI2 (Y2H) [PMID 17145710]; PFAS (Y2H) [PMID 17145710, 17353931]; ITGAL (Y2H) [PMID 17145710]; ELOB (Y2H) [PMID 17145710, 17353931]; VPS35 (Y2H) [PMID 17145710]; MRPL58 (Y2H) [PMID 17145710]; ATIC (Y2H) [PMID 17145710]; C3 (Y2H) [PMID 17145710]; DDX5 (Y2H) [PMID 17145710]; GRPEL1 (Y2H) [PMID 17145710]; EIF3K (Y2H) [PMID 17145710]; SEPTIN2 (Y2H) [PMID 17145710]; ECHS1 (Y2H) [PMID 17145710]; NEDD8 (Y2H) [PMID 17145710, 17353931]; LYPLA1 (Y2H) [PMID 17145710]; RPS10 (Y2H) [PMID 17145710]; PITPNB (Y2H) [PMID 17145710]; PFDN2 (Y2H) [PMID 17145710]; SMARCC1 (Y2H) [PMID 17145710]; MYL6 (Y2H) [PMID 17145710]; KNTC1 (Y2H) [PMID 17145710, 17353931]; MYCBP (Y2H) [PMID 17145710]; H2BC4 (IP) [PMID 17353931]
- Interacts with: TRIM28 [PMID 12682018]; H2BC5 (Y2H) [PMID 17145710]; PCBP1 (Y2H) [PMID 17145710]; TLE1 (Y2H) [PMID 17145710]; RCC2 (Y2H) [PMID 17145710]; GSPT1 (Y2H) [PMID 17145710]; LSM12 (Y2H) [PMID 17145710]; TBCA (Y2H) [PMID 17145710]; STK16 (Y2H) [PMID 17145710, 17353931]; UBE2D3 (Y2H) [PMID 17145710]; ACLY (Y2H) [PMID 17145710]; ATE1 (Y2H) [PMID 17145710]; RAB2A (Y2H) [PMID 17145710]; RPS9 (Y2H) [PMID 17145710, 17353931]; LMAN1 (Y2H) [PMID 17145710]; PSMB1 (Y2H) [PMID 17145710, 17353931]; MRPS16 (Y2H) [PMID 17145710]; CDO1 (IP) [PMID 17353931]; PSMC3 (IP) [PMID 16713569]; SRPRB (Y2H) [PMID 17145710]; FSCN1 (Y2H) [PMID 17145710, 17353931]; PGRMC1 (Y2H) [PMID 17145710]; CUL2 (Y2H) [PMID 17145710, 17353931, 18323857]; PFDN5 (Y2H) [PMID 17145710]; TXNDC17 (Y2H) [PMID 17145710]
- Interacts with: TKT (Y2H) [PMID 17145710]; TARS1 (Y2H) [PMID 17145710, 17353931]; MRPS23 (Y2H) [PMID 17145710]; TMCO1 (Y2H) [PMID 17145710]; PSMD13 (Y2H) [PMID 17145710, 17353931]; ELOC (Y2H) [PMID 17145710, 17353931]; RAP1A (Y2H) [PMID 17145710]; JMJD1C (IP) [PMID 17353931]; TIMM17A (Y2H) [PMID 17145710]; PRKCZ [PMID 17350623]; MRPL14 (Y2H) [PMID 17145710]; HYOU1 (Y2H) [PMID 17145710]; CCAR2 (Y2H) [PMID 17145710]; IFT25 (Y2H) [PMID 17145710]; RPL23A (Y2H) [PMID 17145710]; ATP5MF (Y2H) [PMID 17145710]; TMED2 (Y2H) [PMID 17145710]; KIF5B (Y2H) [PMID 17145710]; KRTCAP2 (Y2H) [PMID 17145710]; PPP2R2B (Y2H) [PMID 17145710]; EZR (Y2H) [PMID 17145710]; RAB1B (Y2H) [PMID 17145710, 17353931]; MYDGF (Y2H) [PMID 17145710]; SNRNP200 (Y2H) [PMID 17145710]; RPA3 (Y2H) [PMID 17145710, 17353931]
- Interacts with: HSPE1 (Y2H) [PMID 17145710]; PLP2 (Y2H) [PMID 17145710]; PSMB5 (Y2H) [PMID 17145710]; BTF3 (Y2H) [PMID 17145710]; NUDC (Y2H) [PMID 17145710]; DTYMK (Y2H) [PMID 17145710]; RPL22 (Y2H) [PMID 17145710]; UCHL1 (Y2H) [PMID 17145710]; KAT2A (Y2H) [PMID 17145710]; RPL35 (Y2H) [PMID 17145710]; MCC (Y2H) [PMID 17145710, 17353931]; HPRT1 (Y2H) [PMID 17145710]; CUTA (Y2H) [PMID 17145710]; RAB14 (Y2H) [PMID 17145710]; UBE2K (Y2H) [PMID 17145710]; CYCS (Y2H) [PMID 17145710]; EIF1AX (Y2H) [PMID 17145710]; NUP155 (Y2H) [PMID 17145710]; EEF1D (Y2H) [PMID 17145710]; ATP5PO (Y2H) [PMID 17145710]; RAB7A (Y2H) [PMID 17145710]; TGFB1I1 (Y2H) [PMID 17145710, 17353931]; LRRC59 (Y2H) [PMID 17145710]; AKR1B1 (Y2H) [PMID 17145710]; RHPN2 (Y2H) [PMID 17145710]
- Interacts with: CHMP2B (Y2H) [PMID 17145710]; DCTN1 (Y2H) [PMID 17145710]; CSTB (Y2H) [PMID 17145710, 17353931]; FABP5 (Y2H) [PMID 17145710]; S100A11 (Y2H) [PMID 17145710]; FKBP1A (Y2H) [PMID 17145710]; UQCRFS1 (Y2H) [PMID 17145710]; SF3B6 (Y2H) [PMID 17145710]; RPS19 (Y2H) [PMID 17145710]; RPS16 (Y2H) [PMID 17145710]; UBE2L3 (Y2H) [PMID 17145710]; P4HB (Y2H) [PMID 17145710]